C1y-C2y:*-*:C1y+C5x+N1a-C1y+C2y+N2x; C5x-C2y:O5x+*-*+N1x:C1x+C1y-C1x+C2y; N1a-N2x:*-C2y:C1y-C2y
KEGG reaction class RC03452 (atom-type changes at the reaction centre, the different atoms and the matched atoms)
